Relations of Homo sapiens 4'-hydroxydiclofenac in Comparative Toxicogenomics Database, through Pathway Commons

4'-hydroxydiclofenac is produced from diclofenac.